Regulon: EFG1 regulon
Organism: Candida auris B8441
Source: YEASTRACT+
Targets: 42 genes: 0 with DNA binding evidence, 42 with expression evidence, 0 with both
Sign: positive means that the factor raises the gene's expression
Systematic name: B9J08_002834

RNA-seq analysis - WT vs TF Deletion (indirect evidence; PMID 40638387). Strain 1133/P/13R. Condition: Overnight YPD (1% yeast extract, 2% peptone and 2% glucose) cultures were reinoculated at an OD600 of 0.2 into fresh YPD medium and cultivated until reaching an OD600 of 2.5 (planktonic cell at exponential phase) at 30°C with aeration and 200 rpm agitation. Transcription factor gene deletion. Genes negatively regulated (28):
MKC1, TPK2, BCY1, MSN4, HMG1, CIS2, XOG1, RPN4, RAS1, SWI1, ERG3, RHO1, HGC1, GCN5, PGA4, CAS5, HSX11, PGA26, RTG3, UPC2, ERG25, MET6, FLO8, ACE2, PEA2,
ERG11, GDH2, PDE1

RNA-seq analysis - WT vs TF Deletion (indirect evidence; PMID 40638387). Strain 1133/P/13R. Condition: Overnight YPD (1% yeast extract, 2% peptone and 2% glucose) cultures were reinoculated at an OD600 of 0.2 into fresh YPD medium and cultivated until reaching an OD600 of 2.5 (planktonic cell at exponential phase) at 30°C with aeration and 200 rpm agitation. Transcription factor gene deletion. Genes positively regulated (14):
EFG1, MEC3, MEC1, PLB3, RAD53, PGA52, MDR1, WOR1, SNQ2, TPO3, HSP78, SOD6, FCY2, MRS7
